Pathway figure: Metabolite-dependent mechanisms that influence muscle fiber composition
Paper: Metabolic Networks Influencing Skeletal Muscle Fiber Composition. Isabelle Bourdeau Julien, et al. Front Cell Dev Biol. 2018;6:125. PMC6172607, F1

Caption: Metabolite-dependent mechanisms that influence muscle fiber composition. (A) The mTORC1 signal transduction pathway is controlled by amino acid-, growth factor- and energy-dependent signaling mechanisms. Amino acid-dependent signaling through Sestrin, CASTOR, and SAMTOR, repress GATOR2-dependent inhibition of GATOR1 GAP activity toward Rag GTP-binding proteins. Growth factor signaling through the phosphatidylinositol 3 kinase (PI3K): AKT pathway inhibits the GAP activity of the tuberous sclerosis complex (TSC) toward Rheb. These pathways lead to the stimulation of mTORC1 activity. Cellular energy status controls mTORC1 through a regulatory loop between the growth factor signaling pathway and the sensor of AMP called AMPK. Downstream targets of mTORC1 control protein translation and metabolic pathways that provide the substrates required for growth. (B) Ligand activation of nuclear hormone receptors (NHRs), including PPARδ and TRα, and form a heterodimer with retinoic acid receptor (RXR) that recruits coactivator proteins to the nuclear hormone response elements (NHRE) of the promoters of genes involved in mitochondrial gene expression and skeletal muscle fiber-type switching.
